Regulated entity: IL1A
Type: protein
Organism: Homo sapiens
Identifier: P01583
Protein name: Interleukin-1 alpha

Curated causal relations that act on it:
UVB radiation (stimulus) up-regulates IL1A (indirect).
  Evidence (PMID 9767234; Homo sapiens): UVB can stimulate the synthesis of IL-1, TNF-a and ET-1, and other cytokines by keratinocytes.